CMP-3-deoxy-D-manno-octulosonate biosynthesis in Rhizobium etli (strain CIAT 652)

Class: Nucleotide-sugar biosynthesis

Sub-pathway: CMP-3-deoxy-D-manno-octulosonate from 3-deoxy-D-manno-octulosonate and CTP
Step 1 of 1: 3-deoxy-manno-octulosonate cytidylyltransferase, gene kdsB (RHECIAT_CH0000170), UniProt B3PXG0, EC 2.7.7.38
  3-deoxy-alpha-D-manno-oct-2-ulosonate + CTP = CMP-3-deoxy-beta-D-manno-octulosonate + diphosphate [RHEA:23448]
  Location: Cytoplasm
  Evidence for the pathway: by sequence model
